A compound

## Properties
  Formula: C10H11N3O
  Exact mass: 189.0902
  Mol weight: 189.2138

The compound described above: N'-Nitrosoanatabine
KEGG compound C19478
Also called: NAT

## Cross-references
  CAS: 71267-22-6
  PubChem: 124490150
  ChEBI: 82508
